reduced coenzyme F420:NADP+ oxidoreductase
KEGG reaction R09749

Equation:
Reduced coenzyme F420 + NADP+ <=> Coenzyme F420 + NADPH + H+

Compounds:
NADPH (C00005, C21H30N7O17P3)
NADP+ (C00006, C21H29N7O17P3)
H+ (C00080, H)
Coenzyme F420 (C00876, C29H36N5O18P)
Reduced coenzyme F420 (C01080, C29H38N5O18P)

Substrate-product pairs:
NADPH / NADP+ (RC00001)
Coenzyme F420 / Reduced coenzyme F420 (RC02628)

Enzymes:
8-hydroxy-5-deazaflavin:NADPH oxidoreductase (EC 1.5.1.40)

Cross-references:
RHEA: 31366
